Organism: Homo sapiens (Human)

Member: Ubiquitin-conjugating enzyme E2 Z, gene UBE2Z, UniProt Q9H832, EC 2.3.2.23
  S-ubiquitinyl-[E1 ubiquitin-activating enzyme]-L-cysteine + [E2 ubiquitin-conjugating enzyme]-L-cysteine = [E1 ubiquitin-activating enzyme]-L-cysteine + S-ubiquitinyl-[E2 ubiquitin-conjugating enzyme]-L-cysteine.
  Location: Cytoplasm. Nucleus
  Function: Catalyzes the covalent attachment of ubiquitin to other proteins (By similarity). Specific substrate for UBA6, not charged with ubiquitin by UBE1. May be involved in apoptosis regulation.
  Evidence for the pathway: by sequence model
Member: Ubiquitin-protein ligase E3A, gene UBE3A, UniProt Q05086, EC 2.3.2.26
  S-ubiquitinyl-[E2 ubiquitin-conjugating enzyme]-L-cysteine + [acceptor protein]-L-lysine = [E2 ubiquitin-conjugating enzyme]-L-cysteine + N(6)-ubiquitinyl-[acceptor protein]-L-lysine. PMID:24273172
  Location: Cytoplasm. Nucleus
  Function: E3 ubiquitin-protein ligase which accepts ubiquitin from an E2 ubiquitin-conjugating enzyme in the form of a thioester and transfers it to its substrates (PubMed:10373495, PubMed:16772533, PubMed:19204938, PubMed:19233847, PubMed:19325566, PubMed:19591933, PubMed:22645313, PubMed:24273172, PubMed:24728990, PubMed:30020076). Several substrates have been identified including the BMAL1, ARC, LAMTOR1, RAD23A and RAD23B, MCM7 (which is involved in DNA replication), annexin A1, the PML tumor suppressor, and the cell cycle regulator CDKN1B (PubMed:10373495, PubMed:19204938, PubMed:19325566, PubMed:19591933, PubMed:22645313, PubMed:24728990, PubMed:30020076). Additionally, may function as a cellular quality control ubiquitin ligase by helping the degradation of the cytoplasmic misfolded proteins (PubMed:19233847). Finally, UBE3A also promotes its own degradation in vivo. Plays an important role in the regulation of the circadian clock: involved in the ubiquitination of the core clock component BMAL1, leading to its proteasomal degradation (PubMed:24728990). Acts as transcriptional coactivator of progesterone receptor PGR upon progesterone hormone activation (PubMed:16772533). Acts as a regulator of synaptic development by mediating ubiquitination and degradation of ARC (By similarity). Required for synaptic remodeling in neurons by mediating ubiquitination and degradation of LAMTOR1, thereby limiting mTORC1 signaling and activity-dependent synaptic remodeling (By similarity). Synergizes with WBP2 in enhancing PGR activity (PubMed:16772533).
  Function: (Microbial infection) Catalyzes the high-risk human papilloma virus E6-mediated ubiquitination of p53/TP53, contributing to the neoplastic progression of cells infected by these viruses.
  Evidence for the pathway: experimental (PMID:24273172)
Member: Ubiquitin-protein ligase E3B, gene UBE3B, UniProt Q7Z3V4, EC 2.3.2.26
  S-ubiquitinyl-[E2 ubiquitin-conjugating enzyme]-L-cysteine + [acceptor protein]-L-lysine = [E2 ubiquitin-conjugating enzyme]-L-cysteine + N(6)-ubiquitinyl-[acceptor protein]-L-lysine.
  Location: Postsynaptic density
Member: Ubiquitin-protein ligase E3C, gene UBE3C, UniProt Q15386, EC 2.3.2.26
  S-ubiquitinyl-[E2 ubiquitin-conjugating enzyme]-L-cysteine + [acceptor protein]-L-lysine = [E2 ubiquitin-conjugating enzyme]-L-cysteine + N(6)-ubiquitinyl-[acceptor protein]-L-lysine. PMID:11278995, PMID:24158444, PMID:24811749, PMID:25752573, PMID:25752577, PMID:32039437, PMID:33637724, PMID:34239127
  Function: E3 ubiquitin-protein ligase that specifically catalyzes 'Lys-29'- and 'Lys-48'-linked polyubiquitin chains (PubMed:11278995, PubMed:12692129, PubMed:16341092, PubMed:16601690, PubMed:24158444, PubMed:24811749, PubMed:25752573, PubMed:25752577, PubMed:32039437, PubMed:33637724, PubMed:34239127). Accepts ubiquitin from the E2 ubiquitin-conjugating enzyme UBE2D1 in the form of a thioester and then directly transfers the ubiquitin to targeted substrates (PubMed:32039437, PubMed:9575161). Associates with the proteasome and promotes elongation of ubiquitin chains on substrates bound to the 26S proteasome (PubMed:24158444, PubMed:28396413, PubMed:31375563). Also catalyzes 'Lys-29'- and 'Lys-48'-linked ubiquitination of 26S proteasome subunit ADRM1/RPN13 in response to proteotoxic stress, impairing the ability of the proteasome to bind and degrade ubiquitin-conjugated proteins (PubMed:24811749, PubMed:31375563). Acts as a negative regulator of autophagy by mediating 'Lys-29'- and 'Lys-48'-linked ubiquitination of PIK3C3/VPS34, promoting its degradation (PubMed:33637724). Can assemble unanchored poly-ubiquitin chains in either 'Lys-29'- or 'Lys-48'-linked polyubiquitin chains; with some preference for 'Lys-48' linkages (PubMed:11278995, PubMed:16601690, PubMed:25752577). Acts as a negative regulator of type I interferon by mediating 'Lys-48'-linked ubiquitination of IRF3 and IRF7, leading to their degradation by the proteasome (PubMed:21167755). Catalyzes ubiquitination and degradation of CAND2 (PubMed:12692129).
  Evidence for the pathway: experimental (PMID:11278995, PMID:12692129, PMID:16601690, PMID:21167755, PMID:24158444, PMID:24811749, PMID:25752573, PMID:25752577, PMID:33637724, PMID:34239127)
Member: E3 ubiquitin-protein ligase E3D, gene UBE3D, UniProt Q7Z6J8, EC 2.3.2.26
  S-ubiquitinyl-[E2 ubiquitin-conjugating enzyme]-L-cysteine + [acceptor protein]-L-lysine = [E2 ubiquitin-conjugating enzyme]-L-cysteine + N(6)-ubiquitinyl-[acceptor protein]-L-lysine. PMID:15749827
  Location: Cytoplasm
  Evidence for the pathway: experimental (PMID:15749827)
Member: Ubiquitin conjugation factor E4 A, gene UBE4A, UniProt Q14139, EC 2.3.2.27
  S-ubiquitinyl-[E2 ubiquitin-conjugating enzyme]-L-cysteine + [acceptor protein]-L-lysine = [E2 ubiquitin-conjugating enzyme]-L-cysteine + N(6)-ubiquitinyl-[acceptor protein]-L-lysine.
  Location: Cytoplasm
  Evidence for the pathway: by similarity
Member: Ubiquitin conjugation factor E4 B, gene UBE4B, UniProt O95155, EC 2.3.2.27
  S-ubiquitinyl-[E2 ubiquitin-conjugating enzyme]-L-cysteine + [acceptor protein]-L-lysine = [E2 ubiquitin-conjugating enzyme]-L-cysteine + N(6)-ubiquitinyl-[acceptor protein]-L-lysine.
  Location: Early endosome. Cytoplasm. Nucleus
  Evidence for the pathway: by similarity
Member: RING finger protein 37, gene UBOX5, UniProt O94941, EC 2.3.2.27
  S-ubiquitinyl-[E2 ubiquitin-conjugating enzyme]-L-cysteine + [acceptor protein]-L-lysine = [E2 ubiquitin-conjugating enzyme]-L-cysteine + N(6)-ubiquitinyl-[acceptor protein]-L-lysine.
  Location: Nucleus
  Evidence for the pathway: by similarity
Member: E3 ubiquitin-protein ligase UBR1, gene UBR1, UniProt Q8IWV7, EC 2.3.2.27
  S-ubiquitinyl-[E2 ubiquitin-conjugating enzyme]-L-cysteine + [acceptor protein]-L-lysine = [E2 ubiquitin-conjugating enzyme]-L-cysteine + N(6)-ubiquitinyl-[acceptor protein]-L-lysine. PMID:18162545
  Regulation: Inhibited by the small-molecule compound RF-C11, which bears two heterovalent ligands: RF-C11 inhibits activity toward both type-1 and type-2 N-degrons.
  Location: Cytoplasm, cytosol
  Function: E3 ubiquitin-protein ligase which is a component of the N-end rule pathway (PubMed:15548684, PubMed:16311597, PubMed:18162545, PubMed:20835242, PubMed:28392261). Recognizes and binds proteins bearing specific N-terminal residues that are destabilizing according to the N-end rule, leading to their ubiquitination and subsequent degradation (PubMed:18162545, PubMed:20835242, PubMed:28392261). Recognizes both type-1 and type-2 N-degrons, containing positively charged amino acids (Arg, Lys and His) and bulky and hydrophobic amino acids, respectively (PubMed:18162545). Does not ubiquitinate proteins that are acetylated at the N-terminus (PubMed:20835242). In contrast, it strongly binds methylated N-degrons (PubMed:28392261). Binds leucine and is a negative regulator of the leucine-mTOR signaling pathway, thereby controlling cell growth (PubMed:20298436).
  Evidence for the pathway: experimental (PMID:18162545)
Member: E3 ubiquitin-protein ligase UBR2, gene UBR2, UniProt Q8IWV8, EC 2.3.2.27
  S-ubiquitinyl-[E2 ubiquitin-conjugating enzyme]-L-cysteine + [acceptor protein]-L-lysine = [E2 ubiquitin-conjugating enzyme]-L-cysteine + N(6)-ubiquitinyl-[acceptor protein]-L-lysine.
  Location: Nucleus. Chromosome
  Evidence for the pathway: by similarity
Member: E3 ubiquitin-protein ligase UBR3, gene UBR3, UniProt Q6ZT12, EC 2.3.2.27
  S-ubiquitinyl-[E2 ubiquitin-conjugating enzyme]-L-cysteine + [acceptor protein]-L-lysine = [E2 ubiquitin-conjugating enzyme]-L-cysteine + N(6)-ubiquitinyl-[acceptor protein]-L-lysine.
  Location: Membrane; Multi-pass membrane protein
Member: E3 ubiquitin-protein ligase UBR4, gene UBR4, UniProt Q5T4S7, EC 2.3.2.27
  S-ubiquitinyl-[E2 ubiquitin-conjugating enzyme]-L-cysteine + [acceptor protein]-L-lysine = [E2 ubiquitin-conjugating enzyme]-L-cysteine + N(6)-ubiquitinyl-[acceptor protein]-L-lysine. PMID:23932781, PMID:29033132, PMID:34893540, PMID:38030679, PMID:38182926, PMID:38297121, PMID:40328314, PMID:40875847
  Location: Cytoplasm. Cytoplasm, cytoskeleton. Endosome. Nucleus
  Evidence for the pathway: experimental (PMID:23932781, PMID:25582440, PMID:29033132, PMID:34893540, PMID:38030679, PMID:38182926, PMID:38297121, PMID:40328314, PMID:40875847)
Member: E3 ubiquitin-protein ligase UBR5, gene UBR5, UniProt O95071, EC 2.3.2.26
  S-ubiquitinyl-[E2 ubiquitin-conjugating enzyme]-L-cysteine + [acceptor protein]-L-lysine = [E2 ubiquitin-conjugating enzyme]-L-cysteine + N(6)-ubiquitinyl-[acceptor protein]-L-lysine. PMID:23027739, PMID:28689657, PMID:29033132, PMID:29378950, PMID:33208877, PMID:37040767, PMID:37478846, PMID:37620400
  Location: Nucleus. Cytoplasm
  Evidence for the pathway: experimental (PMID:21118991, PMID:23027739, PMID:28689657, PMID:29033132, PMID:29378950, PMID:33208877, PMID:35217622, PMID:37040767, PMID:37409633, PMID:37620400)
Member: Putative E3 ubiquitin-protein ligase UBR7, gene UBR7, UniProt Q8N806, EC 2.3.2.27
  S-ubiquitinyl-[E2 ubiquitin-conjugating enzyme]-L-cysteine + [acceptor protein]-L-lysine = [E2 ubiquitin-conjugating enzyme]-L-cysteine + N(6)-ubiquitinyl-[acceptor protein]-L-lysine.
Member: E3 ubiquitin-protein ligase UHRF1, gene UHRF1, UniProt Q96T88, EC 2.3.2.27
  S-ubiquitinyl-[E2 ubiquitin-conjugating enzyme]-L-cysteine + [acceptor protein]-L-lysine = [E2 ubiquitin-conjugating enzyme]-L-cysteine + N(6)-ubiquitinyl-[acceptor protein]-L-lysine. PMID:22945642, PMID:24013172, PMID:27595565, PMID:30392929, PMID:30392931, PMID:37728657, PMID:39607687
  Regulation: In oocytes and preimplantation embryos, E3 ubiquitin-protein ligase activity is inhibited by cytoplasmic lattices, which trap UHRF1 in a compact autoinhibited conformation.
  Location: Nucleus. Chromosome
  Function: E3 ubiquitin-protein ligase that acts as a key epigenetic regulator by bridging DNA methylation and chromatin modification (PubMed:10646863, PubMed:15009091, PubMed:19056828, PubMed:23022729, PubMed:24013172, PubMed:27595565, PubMed:30104358, PubMed:30392929, PubMed:30392931, PubMed:39607687). Plays a key role in DNA methylation inheritance by promoting recruitment of DNMT1 to hemimethylated DNA and ensure faithful propagation of the DNA methylation patterns through DNA replication (PubMed:23022729, PubMed:24013172, PubMed:27595565, PubMed:30104358, PubMed:30392929, PubMed:30392931, PubMed:39607687). Acts both as a histone reader and writer: specifically recognizes and binds (1) hemimethylated DNA at replication forks and (2) histone H3 trimethylated at 'Lys-9' and unmethylated at 'Arg-2' (H3K9me3 and H3R2me0, respectively), thereby activating its E3 ubiquitin-protein ligase activity (PubMed:15361834, PubMed:17673620, PubMed:17967883, PubMed:18772889, PubMed:21745816, PubMed:21777816, PubMed:22100450, PubMed:22837395, PubMed:23022729, PubMed:27595565, PubMed:30104358). UHRF1 then mediates histone H3 'Lys-18' monoubiquitination (H3K18ub), a docking site for DNMT1, leading to DNMT1 recruitment and replication-coupled DNA methylation maintenance (PubMed:27595565). Also mediates histone H3 'Lys-14' and 'Lys-23' ubiquitination (H3K14ub and H3K23ub) at lower level (PubMed:24013172, PubMed:27595565). Histone ubiquitin ligase activity also stimulates the methyltransferase activity of SUV39H1 and/or SUV39H2, promoting accumulation of H3K9me3 histone mark to reinformce heterochromatin state (PubMed:39631394). Enriched in pericentric heterochromatin where it recruits different chromatin modifiers required for this chromatin replication. Also localizes to euchromatic regions where it negatively regulates transcription possibly by impacting DNA methylation and histone modifications (PubMed:21777816). Plays a role in DNA repair by cooperating with UHRF2 to ensure recruitment of FANCD2 to interstrand cross-links (ICLs) leading to FANCD2 activation (PubMed:30335751). Also ubiquitinates non-histone proteins, such as histone H3, KIF11 and PML (PubMed:22945642, PubMed:37728657). Acts as a critical player of proper spindle architecture by catalyzing the 'Lys-63'-linked ubiquitination of KIF11, thereby controlling KIF11 localization on the spindle (PubMed:37728657).
  Evidence for the pathway: experimental (PMID:22945642, PMID:24013172, PMID:27595565, PMID:30392929, PMID:30392931, PMID:37728657, PMID:39607687)
Member: E3 ubiquitin-protein ligase UHRF2, gene UHRF2, UniProt Q96PU4, EC 2.3.2.27
  S-ubiquitinyl-[E2 ubiquitin-conjugating enzyme]-L-cysteine + [acceptor protein]-L-lysine = [E2 ubiquitin-conjugating enzyme]-L-cysteine + N(6)-ubiquitinyl-[acceptor protein]-L-lysine. PMID:29923055
  Regulation: E3 ligase activity is robustly activated by 5-hydroxymethylcytosine.
  Location: Nucleus. Chromosome
Member: Putative E3 ubiquitin-protein ligase UNKL, gene UNKL, UniProt Q9H9P5, EC 2.3.2.-
  Location: [Isoform 4]: Cytoplasm. Nucleus
  Function: May participate in a protein complex showing an E3 ligase activity regulated by RAC1. Ubiquitination is directed towards itself and possibly other substrates, such as SMARCD2/BAF60b. Intrinsic E3 ligase activity has not been proven.
Member: Ubiquitin carboxyl-terminal hydrolase 9Y, gene USP9Y, UniProt O00507, EC 3.4.19.12
  Thiol-dependent hydrolysis of ester, thioester, amide, peptide and isopeptide bonds formed by the C-terminal Gly of ubiquitin (a 76-residue protein attached to proteins as an intracellular targeting signal). PMID:12895410
  Function: Deubiquitinase that mediates deubiquitination of target proteins (PubMed:12895410). May stabilize target proteins that are important for male germ cell development (PubMed:12895410).
  Evidence for the pathway: experimental (PMID:12895410)
Member: von Hippel-Lindau disease tumor suppressor, gene VHL, UniProt P40337
  Location: [Isoform 1]: Cytoplasm. Cell membrane; Peripheral membrane protein. Endoplasmic reticulum. Nucleus. [Isoform 3]: Cytoplasm. Nucleus
  Function: Involved in the ubiquitination and subsequent proteasomal degradation via the von Hippel-Lindau ubiquitination complex (PubMed:10944113, PubMed:17981124, PubMed:19584355). Seems to act as a target recruitment subunit in the E3 ubiquitin ligase complex and recruits hydroxylated hypoxia-inducible factor (HIF) under normoxic conditions (PubMed:10944113, PubMed:17981124). Involved in transcriptional repression through interaction with HIF1A, HIF1AN and histone deacetylases (PubMed:10944113, PubMed:17981124). Ubiquitinates, in an oxygen-responsive manner, ADRB2 (PubMed:19584355). Acts as a negative regulator of mTORC1 by promoting ubiquitination and degradation of RPTOR (PubMed:34290272).
  Evidence for the pathway: experimental (PMID:34290272)
Member: GATOR2 complex protein WDR24, gene WDR24, UniProt Q96S15, EC 2.3.2.27
  S-ubiquitinyl-[E2 ubiquitin-conjugating enzyme]-L-cysteine + [acceptor protein]-L-lysine = [E2 ubiquitin-conjugating enzyme]-L-cysteine + N(6)-ubiquitinyl-[acceptor protein]-L-lysine. PMID:36528027, PMID:36732624
  Regulation: The GATOR2 complex is negatively regulated by the upstream amino acid sensors CASTOR1 and SESN2, which sequester the GATOR2 complex in absence of amino acids (PubMed:26449471, PubMed:26586190, PubMed:26972053, PubMed:27487210, PubMed:35831510, PubMed:36528027). In the presence of abundant amino acids, GATOR2 is released from CASTOR1 and SESN2 and activated (PubMed:26449471, PubMed:26586190, PubMed:26972053, PubMed:27487210, PubMed:35831510, PubMed:36528027).
  Location: Lysosome membrane
  Function: Catalytic component of the GATOR2 complex, a multiprotein complex that acts as an activator of the amino acid-sensing branch of the mTORC1 signaling pathway (PubMed:23723238, PubMed:26449471, PubMed:26586190, PubMed:27487210, PubMed:35831510, PubMed:36528027, PubMed:36732624). The GATOR2 complex indirectly activates mTORC1 through the inhibition of the GATOR1 subcomplex (PubMed:23723238, PubMed:26449471, PubMed:26586190, PubMed:27487210, PubMed:35831510, PubMed:36528027, PubMed:36732624). GATOR2 probably acts as an E3 ubiquitin-protein ligase toward GATOR1 (PubMed:36528027, PubMed:36732624). In the presence of abundant amino acids, the GATOR2 complex mediates ubiquitination of the NPRL2 core component of the GATOR1 complex, leading to GATOR1 inactivation (PubMed:36528027, PubMed:36732624). In the absence of amino acids, GATOR2 is inhibited, activating the GATOR1 complex (PubMed:26449471, PubMed:26586190, PubMed:27487210). In addition to its role in regulation of the mTORC1 complex, promotes the acidification of lysosomes and facilitates autophagic flux (PubMed:27166823). Within the GATOR2 complex, WDR24 constitutes the catalytic subunit that mediates 'Lys-6'-linked ubiquitination of NPRL2 (PubMed:36528027, PubMed:36732624).
  Evidence for the pathway: experimental (PMID:36528027)
Member: WD and tetratricopeptide repeats protein 1, gene WDTC1, UniProt Q8N5D0
  Function: May function as a substrate receptor for CUL4-DDB1 E3 ubiquitin-protein ligase complex.
Member: WD repeat and SOCS box-containing protein 1, gene WSB1, UniProt Q9Y6I7
  Function: Probable substrate-recognition component of a SCF-like ECS (Elongin-Cullin-SOCS-box protein) E3 ubiquitin ligase complex which mediates the ubiquitination and subsequent proteasomal degradation of target proteins. Recognizes type II iodothyronine deiodinase/DIO2. Confers constitutive instability to HIPK2 through proteasomal degradation.
Member: WD repeat and SOCS box-containing protein 2, gene WSB2, UniProt Q9NYS7
  Function: May be a substrate-recognition component of a SCF-like ECS (Elongin-Cullin-SOCS-box protein) E3 ubiquitin ligase complex which mediates the ubiquitination and subsequent proteasomal degradation of target proteins.
Member: NEDD4-like E3 ubiquitin-protein ligase WWP1, gene WWP1, UniProt Q9H0M0, EC 2.3.2.26
  S-ubiquitinyl-[E2 ubiquitin-conjugating enzyme]-L-cysteine + [acceptor protein]-L-lysine = [E2 ubiquitin-conjugating enzyme]-L-cysteine + N(6)-ubiquitinyl-[acceptor protein]-L-lysine. PMID:34404733
  Regulation: Activated by NDFIP1- and NDFIP2-binding.
  Location: Cytoplasm. Cell membrane; Peripheral membrane protein. Cell projection, cilium. Nucleus. Cell junction
  Function: E3 ubiquitin-protein ligase which accepts ubiquitin from an E2 ubiquitin-conjugating enzyme in the form of a thioester and then directly transfers the ubiquitin to targeted substrates (PubMed:12535537, PubMed:15221015, PubMed:15359284, PubMed:34404733). Ubiquitinates ERBB4 isoforms JM-A CYT-1 and JM-B CYT-1, KLF2, KLF5 and TP63 and promotes their proteasomal degradation (By similarity). Ubiquitinates RNF11 without targeting it for degradation (By similarity). Ubiquitinates and promotes degradation of TGFBR1; the ubiquitination is enhanced by SMAD7 (PubMed:15221015, PubMed:15359284). Ubiquitinates SMAD6 and SMAD7 (PubMed:15221015). Ubiquitinates and promotes degradation of SMAD2 in response to TGF-beta signaling, which requires interaction with TGIF (PubMed:15221015, PubMed:15359284). Activates the Hippo signaling pathway in response to cell contact inhibition and recruitment to the Crumbs complex at the cell membrane (PubMed:34404733). Monoubiquitinates AMOTL2 which facilitates its interaction with and activation of LATS2 (PubMed:34404733). LATS2 then phosphorylates YAP1, excluding it from the nucleus and therefore ultimately represses YAP1-driven transcription of target genes (PubMed:34404733). Acts as a negative regulator of smoothened signaling pathway by mediating 'Lys-63'-linked ubiquitination of smoothened (SMO) in primary cilia, leading to SMO removal from the primary cilium (By similarity).
  Evidence for the pathway: experimental (PMID:34404733)
Member: NEDD4-like E3 ubiquitin-protein ligase WWP2, gene WWP2, UniProt O00308, EC 2.3.2.26
  S-ubiquitinyl-[E2 ubiquitin-conjugating enzyme]-L-cysteine + [acceptor protein]-L-lysine = [E2 ubiquitin-conjugating enzyme]-L-cysteine + N(6)-ubiquitinyl-[acceptor protein]-L-lysine. PMID:19274063, PMID:19651900
  Regulation: Activated by NDFIP1- and NDFIP2-binding.
  Location: Nucleus
  Function: E3 ubiquitin-protein ligase which accepts ubiquitin from an E2 ubiquitin-conjugating enzyme in the form of a thioester and then directly transfers the ubiquitin to targeted substrates. Polyubiquitinates POU5F1 by 'Lys-63'-linked conjugation and promotes it to proteasomal degradation; in embryonic stem cells (ESCs) the ubiquitination is proposed to regulate POU5F1 protein level. Ubiquitinates EGR2 and promotes it to proteasomal degradation; in T-cells the ubiquitination inhibits activation-induced cell death. Ubiquitinates SLC11A2; the ubiquitination is enhanced by presence of NDFIP1 and NDFIP2. Ubiquitinates RPB1 and promotes it to proteasomal degradation.
  Evidence for the pathway: experimental (PMID:19274063, PMID:19651900)
Member: Zinc finger and BTB domain-containing protein 16, gene ZBTB16, UniProt Q05516
  Location: Nucleus. Nucleus, nuclear body
  Function: Acts as a transcriptional repressor (PubMed:10688654, PubMed:24359566). Transcriptional repression may be mediated through recruitment of histone deacetylases to target promoters (PubMed:10688654). May play a role in myeloid maturation and in the development and/or maintenance of other differentiated tissues. Probable substrate-recognition component of an E3 ubiquitin-protein ligase complex which mediates the ubiquitination and subsequent proteasomal degradation of target proteins (PubMed:14528312).
Member: E3 ubiquitin-protein ligase ZFP91, gene ZFP91, UniProt Q96JP5, EC 2.3.2.27
  S-ubiquitinyl-[E2 ubiquitin-conjugating enzyme]-L-cysteine + [acceptor protein]-L-lysine = [E2 ubiquitin-conjugating enzyme]-L-cysteine + N(6)-ubiquitinyl-[acceptor protein]-L-lysine. PMID:20682767
  Location: Nucleus
  Function: DNA-binding transcription factor (PubMed:34936696, PubMed:40608935). Also acts as an atypical E3 ubiquitin-protein ligase that mediates 'Lys-63'-linked ubiquitination of MAP3K14/NIK, leading to stabilize and activate MAP3K14/NIK (PubMed:20682767). It thereby acts as an activator of the non-canonical NF-kappa-B2/NFKB2 pathway (PubMed:20682767). May also play an important role in cell proliferation and/or anti-apoptosis (PubMed:12738986).
  Evidence for the pathway: experimental (PMID:20682767)
Member: E3 ubiquitin-protein ligase ZNF598, gene ZNF598, UniProt Q86UK7, EC 2.3.2.27
  S-ubiquitinyl-[E2 ubiquitin-conjugating enzyme]-L-cysteine + [acceptor protein]-L-lysine = [E2 ubiquitin-conjugating enzyme]-L-cysteine + N(6)-ubiquitinyl-[acceptor protein]-L-lysine. PMID:28065601, PMID:28132843, PMID:28685749, PMID:36302773
  Location: Cytoplasm, cytosol
  Function: E3 ubiquitin-protein ligase that plays a key role in the ribosome quality control (RQC), a pathway that takes place when a ribosome has stalled during translation, leading to degradation of nascent peptide chains (PubMed:28065601, PubMed:28132843, PubMed:28685749, PubMed:32099016, PubMed:32579943, PubMed:33581075). ZNF598 is activated when ribosomes are stalled within an mRNA following translation of prematurely polyadenylated mRNAs (PubMed:28065601, PubMed:28132843, PubMed:28685749). Acts as a ribosome collision sensor: specifically recognizes and binds collided di-ribosome, which arises when a trailing ribosome encounters a slower leading ribosome, leading to terminally arrest translation (PubMed:28065601, PubMed:28132843, PubMed:28685749, PubMed:30293783). Following binding to colliding ribosomes, mediates monoubiquitination of 40S ribosomal proteins RPS10/eS10 and RPS3/uS3, and 'Lys-63'-linked polyubiquitination of RPS20/uS10 (PubMed:28065601, PubMed:28132843, PubMed:28685749). Polyubiquitination of RPS20/uS10 promotes recruitment of the RQT (ribosome quality control trigger) complex, which drives the disassembly of stalled ribosomes, followed by degradation of nascent peptides (PubMed:32099016, PubMed:32579943, PubMed:36302773). E3 ubiquitin-protein ligase activity is dependent on the E2 ubiquitin-conjugating enzyme UBE2D3 (PubMed:28685749). Also acts as an adapter that recruits the 4EHP-GYF2 complex to mRNAs (PubMed:22751931, PubMed:32726578). Independently of its role in RQC, may also act as a negative regulator of interferon-stimulated gene (ISG) expression (PubMed:29719242).
  Function: (Microbial infection) Required for poxvirus protein synthesis by mediating ubiquitination of RPS10/eS10 and RPS20/uS10 (PubMed:29719242). Poxvirus encoding mRNAs contain unusual 5' poly(A) leaders and ZNF598 is required for their translational efficiency, possibly via its ability to suppress readthrough or sliding on shorter poly(A) tracts (PubMed:29719242).
  Function: (Microbial infection) Acts as a positive regulator of HIV-1 Tat stability independently of its E3 ubiquitin ligase activity, and reduces the 'Lys-48'-linked ubiquitination and prevents the proteasomal degradation of Tat. In turn, promotes HIV-1 replication and latent reactivation.
  Evidence for the pathway: experimental (PMID:28065601, PMID:28132843, PMID:28685749, PMID:36302773)
Member: Ubiquitin ligase substrate adapter ZNRD2, gene ZNRD2, UniProt O60232
  Cofactors: Zn(2+)
  Location: Cytoplasm, cytosol
  Function: Ubiquitin ligase substrate adapter that functions in the protein complex assembly quality control pathway that promotes the proteasomal elimination of unassembled protein complex subunits and incomplete sub-assemblies (PubMed:37480851, PubMed:41566792). As part of the protein complex assembly quality control pathway, links the E3 ubiquitin ligase HERC2 to unassembled chaperonin-containing TCP-1 complex (CCT) subunits (PubMed:37480851).
  Function: (Microbial infection) Restricts replication of human respiratory syncytial virus (HRSV) by promoting oligomerization of HRSV nucleoprotein N and sequestering it into non-functional aggregates.
  Evidence for the pathway: experimental (PMID:37480851)
Member: E3 ubiquitin-protein ligase ZNRF1, gene ZNRF1, UniProt Q8ND25, EC 2.3.2.27
  S-ubiquitinyl-[E2 ubiquitin-conjugating enzyme]-L-cysteine + [acceptor protein]-L-lysine = [E2 ubiquitin-conjugating enzyme]-L-cysteine + N(6)-ubiquitinyl-[acceptor protein]-L-lysine. PMID:22797923, PMID:28593998, PMID:33996800, PMID:37158982
  Location: Endosome. Lysosome. Membrane; Peripheral membrane protein. Cytoplasmic vesicle, secretory vesicle, synaptic vesicle membrane; Peripheral membrane protein
  Function: E3 ubiquitin-protein ligase that plays a role in different processes including cell differentiation, receptor recycling or regulation of inflammation (PubMed:28593998, PubMed:33996800, PubMed:37158982). Mediates the ubiquitination of AKT1 and GLUL, thereby playing a role in neuron cells differentiation. Plays a role in the establishment and maintenance of neuronal transmission and plasticity. Regulates Schwann cells differentiation by mediating ubiquitination of GLUL. Promotes neurodegeneration by mediating 'Lys-48'-linked polyubiquitination and subsequent degradation of AKT1 in axons: degradation of AKT1 prevents AKT1-mediated phosphorylation of GSK3B, leading to GSK3B activation and phosphorylation of DPYSL2/CRMP2 followed by destabilization of microtubule assembly in axons. Ubiquitinates the Na(+)/K(+) ATPase alpha-1 subunit/ATP1A1 and thereby influences its endocytosis and/or degradation (PubMed:22797923). Controls ligand-induced EGFR signaling via mediating receptor ubiquitination and recruitment of the ESCRT machinery (PubMed:33996800). Acts as a negative feedback mechanism controlling TLR3 trafficking by mediating TLR3 'Lys-63'-linked polyubiquitination to reduce type I IFN production (PubMed:37158982). Modulates inflammation by promoting caveolin-1/CAV1 ubiquitination and degradation to regulate TLR4-activated immune response (PubMed:28593998).
Member: E3 ubiquitin-protein ligase ZNRF2, gene ZNRF2, UniProt Q8NHG8, EC 2.3.2.27
  S-ubiquitinyl-[E2 ubiquitin-conjugating enzyme]-L-cysteine + [acceptor protein]-L-lysine = [E2 ubiquitin-conjugating enzyme]-L-cysteine + N(6)-ubiquitinyl-[acceptor protein]-L-lysine. PMID:22797923
  Location: Endosome membrane; Peripheral membrane protein. Lysosome membrane; Peripheral membrane protein. Presynaptic cell membrane; Peripheral membrane protein. Cytoplasm
Member: E3 ubiquitin-protein ligase ZNRF3, gene ZNRF3, UniProt Q9ULT6, EC 2.3.2.27
  S-ubiquitinyl-[E2 ubiquitin-conjugating enzyme]-L-cysteine + [acceptor protein]-L-lysine = [E2 ubiquitin-conjugating enzyme]-L-cysteine + N(6)-ubiquitinyl-[acceptor protein]-L-lysine.
  Regulation: Negatively regulated by R-spondin proteins such as RSPO1: interaction with RSPO1 induces the indirect association between ZNRF3 and LGR4, promoting membrane clearance of ZNRF3.
  Location: Cell membrane; Single-pass type I membrane protein
Member: E3 ubiquitin-protein ligase ZNRF4, gene ZNRF4, UniProt Q8WWF5, EC 2.3.2.27
  S-ubiquitinyl-[E2 ubiquitin-conjugating enzyme]-L-cysteine + [acceptor protein]-L-lysine = [E2 ubiquitin-conjugating enzyme]-L-cysteine + N(6)-ubiquitinyl-[acceptor protein]-L-lysine. PMID:28656966, PMID:21205830
  Location: Endoplasmic reticulum membrane; Single-pass type I membrane protein
  Evidence for the pathway: experimental (PMID:21205830, PMID:28656966)
Member: Zinc finger SWIM domain-containing protein 8, gene ZSWIM8, UniProt A7E2V4
  Location: Cytoplasm, cytosol
  Function: Substrate recognition component of a SCF-like E3 ubiquitin-protein ligase complex that promotes target-directed microRNA degradation (TDMD), a process that mediates degradation of microRNAs (miRNAs) (PubMed:33184234, PubMed:33184237). The SCF-like E3 ubiquitin-protein ligase complex acts by catalyzing ubiquitination and subsequent degradation of AGO proteins (AGO1, AGO2, AGO3 and/or AGO4), thereby exposing miRNAs for degradation (PubMed:33184234, PubMed:33184237). Specifically recognizes and binds AGO proteins when they are engaged with a TDMD target (PubMed:33184234). May also act as a regulator of axon guidance: specifically recognizes misfolded ROBO3 and promotes its ubiquitination and subsequent degradation (PubMed:24012004). Plays an essential role for proper embryonic development of heart and lung (By similarity). Controls protein quality of DAB1, a key signal molecule for brain development, thus protecting its signaling strength. Mechanistically, recognizes intrinsically disordered regions of DAB1 and eliminates misfolded DAB1 that cannot be properly phosphorylated (By similarity).
  Function: (Microbial infection) Participates in Zika virus inhibition of IFN signaling by acting as a scaffold protein to connect ZSWIM8/CUL3 ligase complex and STAT2, leading to STAT2 degradation.
  Evidence for the pathway: experimental (PMID:33184234, PMID:33184237)

Pathway: protein ubiquitination (protein modification) in Homo sapiens (Human). (part 13 of 13)
